MNXR162206: Phospholipase D (16:1(9Z)/18:3(6Z,9Z,12Z)) (phosphatidylethanolamine)

Reaction: 1-9-hexadecenoyl-2-6,9,12-octadecatrienoyl-sn-glycerol-3-phosphate (MNXM1093539) + ethanolamine (MNXM218) = Phosphatidylethanolamine(16:1(9Z)/18:3(6Z,9Z,12Z)) (MNXM1093861) + H2O (WATER)
Not balanced or not checked.
Compounds:
- 1-9-hexadecenoyl-2-6,9,12-octadecatrienoyl-sn-glycerol-3-phosphate (MNXM1093539; biggM:pa1619Z183n6)
- ethanolamine (MNXM218; chebi:57603), C2H8NO, charge 1, SMILES [NH3+]CCO
- Phosphatidylethanolamine(16:1(9Z)/18:3(6Z,9Z,12Z)) (MNXM1093861; biggM:pe1619Z183n6)
- H2O (WATER; mnx:WATER), H2O, charge 0, SMILES [H]O[H]

The same reaction in each source database:
- BiGG PLDPE_HDE_GLNA_c (Phospholipase D (16:1(9Z)/18:3(6Z,9Z,12Z)) (phosphatidylethanolamine)): Ethanolamine + H+ + 1-9-hexadecenoyl-2-6,9,12-octadecatrienoyl-sn-glycerol-3-phosphate = H2O H2O + Phosphatidylethanolamine(16:1(9Z)/18:3(6Z,9Z,12Z))
